Target: DCK
Organism: Homo sapiens
Identifier: P27707
Protein name: Deoxycytidine kinase

Regulation collected from pathway and interaction resources:
ATM (Serine-protein kinase ATM) activates DCK [PhosphoSite, REACH, SIGNOR, SPIKE, Sparser, iPTMnet; PMID 16361699, 17065079, 17350163, 18258203, 20544527, 20637175, 21351740, 22490700, 22850745, 24462681, 27879648, 29393406, 24066967, 25101980, 26620371, 17525332, 20068231]
ATR (Serine/threonine-protein kinase ATR) activates DCK [PhosphoSite, REACH, SIGNOR, SPIKE, Sparser, iPTMnet; PMID 26620371, 34819497, 20068231]
CREB1 (Cyclic AMP-responsive element-binding protein 1) activates DCK [SPIKE; PMID 20864035]
CSNK1D (Casein kinase I isoform delta) activates DCK [HPRD, PhosphoSite, SIGNOR, iPTMnet, phosphoELM; PMID 20637175]
PPP2CA (Serine/threonine-protein phosphatase 2A catalytic subunit alpha isoform) inhibits DCK [SIGNOR; PMID 24462681]
PPP2CA+PPP2R1A+PPP2R2A complex inhibits DCK [SIGNOR; PMID 24462681]
PPP2CA+PPP2R1A+PPP2R5D complex inhibits DCK [SIGNOR; PMID 24462681]
PRKDC (DNA-dependent protein kinase catalytic subunit) acts on DCK [SPIKE; PMID 20068231]
Signalling regulators without a cited paper, each activates DCK: USF1 [Wang]
SP1 (Transcription factor Sp1) induces transcription of DCK [DoRothEA-A, ExTRI, HTRI, HTRIdb, NTNU.Curated, TRRUST, DoRothEA confidence A; PMID 14514691, 20544528]
FOXP3 (Forkhead box protein P3) regulates transcription of DCK [HTRIdb; PMID 20554955]
MYC (Myc proto-oncogene protein) induces transcription of DCK [DoRothEA-A, HTRI, HTRIdb, RegNetwork, TRED, DoRothEA confidence A; PMID 12695333]
SP3 (Transcription factor Sp3) induces transcription of DCK [ARACNe-GTEx, ExTRI, HTRI, HTRIdb, DoRothEA confidence D; PMID 14514691]
USF1 (Upstream stimulatory factor 1) induces transcription of DCK [ENCODE-proximal, ExTRI, HTRI, HTRIdb, NTNU.Curated, DoRothEA confidence D; PMID 14514691]
USF2 (Upstream stimulatory factor 2) induces transcription of DCK [ExTRI, HTRI, HTRIdb, NTNU.Curated, DoRothEA confidence D; PMID 14514691]
Small molecules without a cited paper, each acts on DCK: 20279, 30323, 4212, 42890, 657237 [CancerDrugsDB]
Phosphorylation at Ser11 by CSNK1D [HPRD, PhosphoSite]
Phosphorylation at Ser15 by CSNK1D [HPRD, PhosphoSite]
Phosphorylation at Thr72 by CSNK1D [HPRD, PhosphoSite]
Dephosphorylation at Ser74 by PPP2CA [SIGNOR; PMID 24462681]; PPP2R1A [SIGNOR; PMID 24462681]; PPP2R5D [SIGNOR; PMID 24462681]; PPP2R2A [SIGNOR; PMID 24462681]
Phosphorylation at Ser74 by ATM [PhosphoSite, REACH, SIGNOR, Sparser; PMID 22850745, 24066967, 25101980, 26620371, 27879648]; ATR [PhosphoSite, REACH, SIGNOR, Sparser; PMID 26620371, 34819497]; CSNK1D [HPRD, PhosphoSite, SIGNOR, phosphoELM; PMID 20637175]
Binding partners, no direction known: DDX19B [HPRD, SPIKE; PMID 16169070]; GOLM1 [HPRD, SPIKE; PMID 16169070]; MED19 [HPRD, SPIKE; PMID 16169070]

Intercellular roles and location: intracellular